microRNA: hsa-miR-30a-5p
Species: Homo sapiens
Database: DIANA-TarBase

Experimentally supported targets (351):
UBE3C, SPCS3, FBXO30, AHR, CRMP1, MICAL2, DDAH1, CELF3, ASAP2, ZNF516, GIGYF2, BIRC2, MYH9, RASA2, NIPBL, CHORDC1, SYNGR3, PLBD2, NEUROD1, SLC25A36, CAPZA1, ARHGEF28, SLC20A1, LNPEP, TET3,
AHI1, CCNT2, RNF168, NDUFS2, MTRNR2L3, POLR1A, PRDM1, ERLIN1, IQCB1, CASP4, TP53, UBE2V2, BCL6, VEGFC, SEC24A, ZCCHC2, ASB1, INSIG1, TP53INP1, RUNX2, FAP, PRRC2C, WWTR1, TMEM184C, WDFY2,
TOMM5, GALNT3, TRAPPC2, ELOVL5, LRRC8D, CDK6, FAF2, FAM43A, RASD1, FHIP2A, CAND1, GALNT7, DLG5, ELL2, STRIP1, PHIP, PDGFRB, KIAA0040, GNPDA1, PLAA, ATL2, RIOK3, TPRG1L, MYSM1, TASOR,
LMBR1, TLCD4, FRMD6, MAP3K7, REV3L, RAB32, NKTR, DYNLT1, BRWD1, PICALM, CXCL6, EEA1, DENND5B, RPA2, CLN8, XRN1, SRSF7, FUCA1, ARID4B, BAZ2B, PWWP3A, RAI14, RRM2, RCOR3, RORA,
RAC1, ZNF354C, STK35, NUP35, DPYSL2, SSBP2, HLA-DRA, UBE2K, PLA2G12A, DCUN1D3, NID1, SIDT2, SCML1, HYCC1, LPCAT1, BIRC3, LRP6, CCDC47, PRRX1, RHOB, PRPF6, IKZF2, RASA1, TFPI2, RAP2B,
ZBTB18, PDP2, CAMK2D, KLF9, DCTN4, EML4, SH2B3, PHF10, NR3C1, SLC35D1, ZCCHC14, SAMD4A, WDR5, PPP3CA, JUNB, RGS1, SEC23A, RAB11A, CDC27, RHEBL1, PPP2R2D, PREPL, SPATA13, TPM4, SLC12A6,
ZNF33A, USP46, ZC3H12C, GLS, SAMTOR, RBM6, PLAGL2, ATP6V1C1, ZNF480, NEDD4, TENT5A, RNF122, AVEN, CD99, DMAC2, E2F7, RASGRP3, CUL2, CAPRIN1, ARID5B, SP3, TMED10, PIGA, C2CD3, NT5DC3,
GPX3, AMOTL1, AVL9, SSR3, ANKRA2, TRIP12, CUL5, PRKDC, PFN2, PPP2R1B, MFSD11, KLHL5, XPO1, C6orf136, ZNF791, TASOR2, STK17B, IFNGR2, FAT1, PARP1, DGKH, TRIAP1, CARNMT1, BCL10, PIP4K2B,
DENND4C, GALNT2, SRSF11, SNTB2, SIAH1, ZBTB25, TMEM87B, ARLN, TRIM23, HBS1L, CCDC71L, SMG1, TPI1, MTRNR2L6, DHX36, HNRNPM, AGO2, RRAGD, RCOR1, CPE, CTHRC1, ASH1L, ABCA12, MLXIP, CNNM4,
SEC23IP, FCHSD2, SEMA3A, RER1, GIGYF1, CD226, CCDC43, GNAI2, EPG5, URGCP, PABPC1, GNA13, NAV1, AHNAK, TAOK3, TSPYL4, CMTR2, YWHAG, EPAS1, PLXNC1, SUCO, PDSS2, ADRA2A, DDIT4, DDX5,
USP34, SLCO5A1, GCNT3, PHTF2, RNF138, TMCC1, BRD4, BTRC, SEC31A, GARRE1, TMEM182, H6PD, RBM12B, RALGPS2, SFXN1, LSS, TRIM44, SFT2D2, GALNT1, SURF4, PGM1, SMARCAD1, NDEL1, HAS2, PHF20,
TSPAN2, CFL2, IPO7, GOLGA8B, C2CD2, TRIM28, PAPOLA, JPT2, NOTCH1, NOVA1, GFPT2, LHFPL2, MIGA2, ZNF746, AKT1S1, ATXN7L3B, RNF220, SOCS1, PSMB1, LEMD3, IGF2R, TMEM131, PTPN13, MAFG, CPT2,
ZNF521, PPWD1, TNRC6A, MIB1, NAPG, GFM1, B4GALT4, PHACTR2, JADE3, ALDH2, PHLDB2, GLCCI1, PCLAF, MTRNR2L10, LCOR, HSPA5, SMARCA5, PANK3, PTPN3, SOX4, ZBTB7A, ZFX, YWHAZ, BRCA2, MAN1A2,
AP3B1, BTLA, BDKRB2, EEF2, HABP4, FBXO45, CHD9, XPOT, CMAS, PER2, ZNF100, CYFIP2, UBA6, HSP90AA1, SERINC3, TM4SF1, FAM120A, ETAA1, TAOK1, BRWD3, ZDHHC21, TECPR1, SOCS3, AFF4, SLC41A2,
PDE7A
